A drug

Properties:
- Formula: C21H46NO4P
- Exact mass: 407.3164
- Mol weight: 407.57

Efficacy:
- Antiprotozoal

Diseases:
- Leishmaniasis

The drug described above: Miltefosine (INN)
KEGG drug D02494
Also called: Impavido (TN)

Classification:
- Anatomical Therapeutic Chemical (ATC) classification > P ANTIPARASITIC PRODUCTS, INSECTICIDES AND REPELLENTS > P01 ANTIPROTOZOALS > P01C AGENTS AGAINST LEISHMANIASIS AND TRYPANOSOMIASIS > P01CX Other agents against leishmaniasis and trypanosomiasis > P01CX04 Miltefosine
- USP drug classification > Antiparasitics > Antiprotozoals > Miltefosine
- Antimicrobials > Antiparasitics > Agents against Leishmaniasis and Trypanosomiasis > Others
- New drug approvals in the USA [br08319.html] > New molecular entities and new therapeutic biological products
- New drug approvals in the USA, Europe and Japan [br08328.html] > Approval dates by FDA, EMA and PMDA

Comment:
- ATC code: P01CX04
- Product: D02494<US>

Cross-references:
- CAS: 58066-85-6
- PubChem: 17396669
- ChEBI: 75283
- LigandBox: D02494
- J-GLOBAL: J401.162G
